Ethylenediaminesuccinic acid hydroxyarginine biosynthetic gene cluster from Streptomyces scabiei 87.22 (MIBiG BGC0002568)

Organism: Streptomyces scabiei 87.22 (NCBI taxon 680198)
Biosynthetic class: other
Locus: FN554889.1, positions 589747-600784
Annotation: completeness unknown, quality questionable.

Compounds
- Ethylenediaminesuccinic acid hydroxyarginine: also called EDHA; SMILES N=C(N)NCC(O)CC(C(O)=O)NCCNC(CC(O)=O)C(O)=O; structure evidence: Experimental values match with authentic standard [doi:10.1039/c8mt00009c]; database ids pubchem:124628

Genes, in cluster order
- SCAB_5231 (CBG67722.1): putative nucleotide-binding ABC transporter subunit. predicted role: transport
- SCAB_5241 (CBG67723.1): putative transport system integral membrane protein. predicted role: transport
- SCAB_5251 (CBG67724.1): putative metal transport integral membrane protein. predicted role: transport
- SCAB_5261 (CBG67725.1): putative secreted solute-binding protein. predicted role: transport
- SCAB_5271 (CBG67726.1): putative oxygenase (putative secreted protein). predicted role: biosynthetic, additional; domains TauD
- SCAB_5281 (CBG67727.1): putative ornithine cyclodeaminase. predicted role: biosynthetic; domains AesA
- SCAB_5291 (CBG67728.1): putative lysine/ornithine decarboxylase. predicted role: biosynthetic; domains AesB, Orn_Arg_deC_N
- SCAB_5301 (CBG67729.1): putative cystathionine beta-synthase. predicted role: biosynthetic; domains AesC, PALP
- norM (SCAB_5311, CBG67730.1): multidrug resistance protein. predicted role: transport

References: PMID 29667664, doi:10.1039/c8mt00009c